IRS activation

Organism: Homo sapiens
Source: Reactome R-HSA-74713

IRS is one of the mediators of insulin signalling events. It is activated by phosphorylation and triggers a cascade of events involving PI3K, SOS, RAF and the MAP kinases. The proteins mentioned under IRS are examples of IRS family members acting as indicated. More family members are to be confirmed and added in the future.
Using receptor mutagenesis studies it is known that IRS1 via its PTB domain binds to the insulin receptor at the juxtamembrane region at tyrosine 972. The interaction is further stabilized by the PH domain of IRS1 which interacts with the phospholipids of the plasma membrane. This allows the receptor to phosphorylate IRS1 on up to 13 of its tyrosine residues. Once phosphorylated the IRS1 falls away from the receptor. Now in a tyrosine phosphorylated and hence activated state other proteins can interact with the IRS proteins.

Part of: Insulin receptor signalling cascade

Steps in order:

1. Binding of IRS to insulin receptor
IRS1,2 [cytosol] + Insulin:p-6Y-Insulin receptor [plasma membrane] => IRS:Insulin:p-6Y-Insulin receptor [plasma membrane]
Inhibitors (-): GRB10:INSR [plasma membrane] (active unit: GRB10)
Using receptor mutagenesis studies it is known that IRS1 via its PTB domain binds to the insulin receptor at the juxtamembrane region at tyrosine 972. The interaction is further stabilized by the PH domain of IRS1 which interacts with the phospholipids of the plasma membrane. This allows the receptor to phosphorylate IRS1 on up to 13 of its tyrosine residues (Tavare and Denton 1998, Duan et al.2004).
Where:
  IRS1,2 = any of IRS2, IRS1(1-1242)
  Insulin:p-6Y-Insulin receptor = complex of Insulin, p-6Y-insulin receptor
  Insulin = complex of 2xHC-INS(25-54), 4xHC-INS(90-110)
  2xHC-INS(25-54): with L-cystine (cross-link) at 31, L-cystine (cross-link) at 43
  4xHC-INS(90-110): with L-cystine (cross-link) at 95, L-cystine (cross-link) at 109, L-cystine (cross-link) at 96
  p-6Y-insulin receptor = complex of 2 INSR(28-758), 2 p-6Y-INSR(763-1382)
  p-6Y-INSR(763-1382): with O4'-phospho-L-tyrosine at 999, O4'-phospho-L-tyrosine at 1185, O4'-phospho-L-tyrosine at 1189, O4'-phospho-L-tyrosine at 1190, O4'-phospho-L-tyrosine at 1355, O4'-phospho-L-tyrosine at 1361
  IRS:Insulin:p-6Y-Insulin receptor = complex of IRS1,2, Insulin:p-6Y-Insulin receptor
  GRB10:INSR = complex of Insulin:p-6Y-Insulin receptor, GRB10
References, PMID: 9609109, 15316008, 3166375
Follows, from another pathway: Autophosphorylation of insulin receptor (in Signaling by Insulin receptor)
Followed by: step 2

2. Phosphorylation of IRS
IRS:Insulin:p-6Y-Insulin receptor [plasma membrane] + ATP [cytosol] => ADP [cytosol] + p-Y-IRS:Insulin:p-6Y-Insulin receptor [plasma membrane]
Enzyme or catalyst: IRS:Insulin:p-6Y-Insulin receptor [plasma membrane], transmembrane receptor protein tyrosine kinase activity (EC 2.7.10.1)
At the beginning of this reaction, 1 molecule of 'ATP', and 1 molecule of 'IRS:activated insulin receptor' are present. At the end of this reaction, 1 molecule of 'phospho-IRS:activated insulin receptor', and 1 molecule of 'ADP' are present.
This reaction takes place on the 'internal side of plasma membrane' and is mediated by the 'transmembrane receptor protein tyrosine kinase activity' of 'IRS:activated insulin receptor'.
Where:
  p-Y-IRS:Insulin:p-6Y-Insulin receptor = complex of p-Y-IRS1,p-Y-IRS2, Insulin:p-6Y-Insulin receptor
  p-Y-IRS1,p-Y-IRS2 = any of p-Y-IRS1, p-Y-IRS2
  p-Y-IRS1: with O4'-phospho-L-tyrosine
  p-Y-IRS2: with O4'-phospho-L-tyrosine
References, PMID: 16814735
Followed by: step 3

3. Dissociation of IRS-P from insulin receptor
p-Y-IRS:Insulin:p-6Y-Insulin receptor [plasma membrane] => p-Y-IRS1,p-Y-IRS2 [cytosol] + Insulin:p-6Y-Insulin receptor [plasma membrane]
At the beginning of this reaction, 1 molecule of 'phospho-IRS:activated insulin receptor' is present. At the end of this reaction, 1 molecule of 'activated insulin receptor', and 1 molecule of 'phospho-IRS' are present.
This reaction takes place on the 'internal side of plasma membrane'.
In Fao or NIH3T3 cells stably expressing IR, overexpression of PKCζ enhances the dissociation from IR and decrease in IRS1 tyrosine phosphorylation caused by prolonged insulin stimulation (Riu et al. 2001, Ravichandran et al. 2001).
References, PMID: 15069075, 11063744
Leads on, in another pathway, to: p-Y-IRS1,p-Y-IRS2 bind PI3K (in IRS-mediated signalling); GRB2-1:SOS1 binds p-IRS1,p-IRS2 (in SOS-mediated signalling); Dephosphorylation of p-Y-IRS1,p-Y-IRS2 (in Signal attenuation)

Members (5): GRB10, INS, INSR, IRS1, IRS2